Pathway figure: Schematic represents regulatory molecules involved in the ubiquitin-lysosome, autophagy-lysosome and caspase-mediated degradation pathway of BCR-ABL protein
Paper: Regulatory Molecules and Corresponding Processes of BCR-ABL Protein Degradation. Han-Qing Zhu, et al. J Cancer. 2019;10(11):2488-2500. PMC6584333, F2
Text mining of the figure suggests these Homo sapiens genes: PTPN1, ABL1, CASP1, CASP2, CASP4, CASP5, CASP6, CASP8, CASP9, CASP10, CASP12, CASP14, CASP3, CASP7, GTF2H1, SQSTM1, KHDRBS1, NUP62, DCTN4, MAP1LC3A, GABARAP

Caption: Schematic represents regulatory molecules involved in the ubiquitin-lysosome, autophagy-lysosome and caspase-mediated degradation pathway of BCR-ABL protein. PTP1B dephosphorylates BCR-ABL residues to prevent the ubiquitination of BCR-ABL protein, aggregation formation and lysosome-mediated degradation. In the AS2O3-induced BCR-ABL protein autophagy-lysosome degradation, BCR-ABL protein interacts with p62/SQSTM1. In the imatinib-induced BCR-ABL protein autophagy-lysosome degradation, BCR-ABL protein co-locates with autophagy markers LC3 and GABARAP. Caspase 3 and caspase 7 can down-regulate BCR-ABL protein level by cleavage.
